Metabolism and bioactivation of carcinogenic aromatic and heterocyclic amines
Polymorphisms in the carcinogen detoxification genes CYB5A and CYB5R3 and breast cancer risk in African American women. Kristina L. Blanke, et al. Cancer Causes Control. ;25(11):1513-1521. PMC4216608, F1

Metabolism and bioactivation of carcinogenic aromatic and heterocyclic amines. Aromatic and heterocyclic amines may initially be detoxified by either glucuronidation or N-acetylation (by NAT1 or NAT2). Alternatively, the parent amines can be bioactivated to their hydroxylamine metabolites via cytochrome P450′s (CYP1A2, 1A1, and 1B1), myeloperoxidases, or lactoperoxidases. Hydroxylamine metabolites are reduced back to their parent compound by NADH cytochrome b5 reductase (b5R) and cytochrome b5 (b5) []. Reverse reduction by the b5/b5R pathway is up to 55 times more efficient than forward oxidation by P450′s []. Hydroxylamine metabolites may also be detoxified by glutathione S-transferases (GST′s) or UDP-glucuronosyltransferases (UGT's), or can be further bioactivated by O-acetylation or O-sulfonation. This final bioactivation step can lead to DNA adducts via arylnitrenium ion formation.

Text mining of the figure suggests these Homo sapiens genes: GSTP1, PHIP, GSTA2, GSTM3, GSTM2, GSTO1, GSTM5, GSTA5, GSTA1, GSTT2B, GSTO2, GSTM4, GSTM1, GSTZ1, GSTK1, GSTA3, GSTT2, TUBB4A, GSTA4
